EC 1.1.1.145: 3beta-hydroxy-DELTA5-steroid dehydrogenase (BRENDA) (part 1 of 9)
Reaction: a 3beta-hydroxy-DELTA5-steroid + NAD+ = a 3-oxo-DELTA5-steroid + NADH + H+
Class: Oxidoreductases > Acting on the CH-OH group of donors > With NAD+ or NADP+ as acceptor
Synonyms: 3 beta- and steroid deltaisomerase 1, 3-beta-hydroxy-5-ene steroid dehydrogenase, 3-beta-hydroxy-delta(5)-steroid dehydrogenase, 3-beta-hydroxysteroid dehydrogenase, 3-beta-hydroxysteroid dehydrogenase type-2, 3beta hydroxysteroid dehydrogenase, 3beta-HSD, 3beta-HSD type II, 3beta-HSD1, 3beta-HSD2, 3beta-HSD22, 3beta-HSDH, 3beta-HSD_1, 3beta-hydroxy steroid dehydrogenase/5-ene-4-ene isomerase, 3beta-hydroxy steroid dehydrogenase/isomerase, 3beta-hydroxy-5-ene steroid dehydrogenase, 3beta-hydroxy-5-ene-steroid dehydrogenase, 3beta-hydroxy-5-ene-steroid oxidoreductase, 3beta-hydroxy-DELTA5-C27-steroid dehydrogenase/isomerase, 3beta-hydroxy-DELTA5-C27-steroid oxidoreductase, 3beta-hydroxysteroid dehydrogenase, 3beta-hydroxysteroid dehydrogenase 1, 3beta-hydroxysteroid dehydrogenase 2, 3beta-hydroxysteroid dehydrogenase type 1, 3beta-hydroxysteroid dehydrogenase type 2, 3beta-hydroxysteroid dehydrogenase type 2 and, 3beta-hydroxysteroid dehydrogenase type II, 3beta-hydroxysteroid dehydrogenase type1, 3beta-hydroxysteroid dehydrogenase/3-ketosteroid reductase, 3beta-hydroxysteroid dehydrogenase/DELTA5-DELAT4 isomerase type 2, 3beta-hydroxysteroid dehydrogenase/DELTA5-DELTA4 isomerase, 3beta-hydroxysteroid dehydrogenase/DELTA5-DELTA4-isomerase, 3beta-hydroxysteroid dehydrogenase/DELTA5-DELTA4-isomerase type II, 3beta-hydroxysteroid dehydrogenase/isomerase, 3beta-hydroxysteroid dehydrogenase/isomerase type 1, 3beta-hydroxysteroid dehydrogenase/steroid DELTA5,4-isomerase, 3betaHSD, 3betaHSD1, 3betaHSD2, 5-ene-3-beta-hydroxysteroid dehydrogenase, 5alpha-dihydrotestosterone 3beta-hydroxysteroid dehydrogenase, dehydrogenase, 3beta-hydroxy-DELTA5-steroid, DELTA5-3beta-hydroxysteroid dehydrogenase, DHRS4, HSD2, HSD3B, HSD3B1, HSD3B2, Hsd3b6, HSDB1, HSDH, More, progesterone reductase, Sl3betaHSD1, Solyc01g73640, steroid-DELTA5-3beta-ol dehydrogenase, type 1 3beta-hydroxysteroid dehydrogenase, type 1 3beta-hydroxysteroid dehydrogenase/isomerase, type 2 3beta-hydroxysteroid dehydrogenase, type 2 3beta-hydroxysteroid dehydrogenase/isomerase
BRENDA pathways: androgen and estrogen metabolism; bile acid biosynthesis, neutral pathway
KEGG pathways: Primary bile acid biosynthesis; Steroid hormone biosynthesis
MetaCyc pathways: 11-oxyandrogens biosynthesis; allopregnanolone biosynthesis; androgen biosynthesis; androstenedione degradation I (aerobic); androstenedione degradation II (anaerobic); backdoor pathway of androgen biosynthesis; bile acid biosynthesis, neutral pathway; cholesterol degradation to androstenedione II (cholesterol dehydrogenase); cholesterol degradation to androstenedione III (anaerobic); digitoxigenin biosynthesis; progesterone biosynthesis; sitosterol degradation to androstenedione

Protein:
- Ovis aries, Macaca mulatta, Bos taurus, Homo sapiens, Gallus gallus, Rattus norvegicus, Comamonas testosteroni, Streptomyces griseocarneus, Mus musculus, Cricetinae, Sus scrofa, Oncorhynchus mykiss, Canis lupus familiaris, Cavia porcellus, Taenia crassiceps, Taenia crassiceps WFU, Taenia solium, Pseudomonas sp., Pseudomonas sp. 10590, Heteropneustes fossilis, Solanum lycopersicum [Ford 1974, Simard 1991, Hiwatashi 1985, Thomas 1992, Rabe 1982, Armstrong 1982, Vincent 1978, Cheatum 1966, Koritz 1964, Ishii-Ohba 1987, Ishii-Ohba 1986, Spona 1983, Kerenyi 1975, Clarke 1993, Abbaszade 1997, Riley 1992, Suzuki 2000, Wong 1999, Cherradi 1994, Furster 1996, Hebert 1992, Nakajin 1994, Labrie 1992, Lorence 1991, Sakai 1994]
- further papers [Perry 1991, Rogerson 1995, Thomas 2002a, Thomas 2004a, Coirini 2003a, McVey 2003, Ohno 2004, Thomas 2004b, Qujeq 2002, Nakamura 2005, Kowalewski 2006, Lacey 2005, Durocher 2005, Knapczyk 2007, Welzel 2008, Kim 2007, Malouitre 2006, Szoltys 2007, Thomas 2008, Lysiak 2009, Hu 2009, Thomas 2009, Fernandez Presas 2008, Nittono 2010, Owen 1985]
- further papers [Pawlak 2011, Wojciechowicz 2013, Nakamura 2011, Ryzhavskii 2013, Yang 2016, Mishra 2017, Smolinska 2016, Thomas 2015, Chen 2015, Louw-du Toit 2016, Ando 2016, Lee 2019]
- 3beta-HSD I; Homo sapiens [Huang 2000, Thomas 2001, Nash 1994]
- 3beta-HSD II; 3beta-HSD I; Homo sapiens [Thomas 1999]
- H.; Rhinella arenarum [Pozzi 2000]
- L.; Digitalis lanata, Digitalis lanata L. [Finsterbusch 1999]
- TB; Pseudomonas sp., Pseudomonas sp. TB [Shikita 1979]
- boar; Sus scrofa [Nicolau-Solano 2007]
- isoform DHRS4; Homo sapiens [Matsunaga 2008]
- isoforms Hsd3B1, Hsd3B2; Homo sapiens [Wang 2007]
- male SpragueDawley rats, type I and IV isozymes; Rattus norvegicus [Coirini 2003b]
- product of Rv1106c; Mycobacterium tuberculosis [Yang 2007]
- ram; Ovis aries [Yarim 2006]
- type 1 enzyme; Homo sapiens [Thomas 2007]
- type 2 isozyme, gene HSD3B2; Homo sapiens [Martin 2005]
- 3bhsd (Q93Y47); Digitalis lanata, Digitalis lanata EHRH [Herl 2007, Ernst 2010]
- A0A345GNZ1; Bufo gargarizans [Xu 2018]
- HSD3B (Q9N119); Sus scrofa [Rasmussen 2012]
- HSD3B (Q9N119) (bifunctional enzyme that also catalyzes the reaction of the steroid DELTA5-DELTA4 isomerase, EC 5.3.3.1; large White and Meishan pigs, bifunctional enzyme); Sus scrofa [Nicolau-Solano 2006]
- HSD3B1 (P14060); Homo sapiens [Zhao 2011, Ota 2014, Zhu 2019]
- HSD3B1 (P14060) (3beta-HSD1; type 1 isozyme); Homo sapiens [Pletnev 2006]
- HSD3B1 (P14060), HSD3B2 (P26439); Homo sapiens [Thomas 2010, Pham 2017]
- HSD3B1 (P14060), HSD3B2 (P26439) (HSD3B1 (P14060): 3beta-HSD1; HSD3B2 (P26439): 3beta-HSD2); Homo sapiens [Thomas 2002b]
- HSD3B1 (P14060), HSD3B2 (P26439) (HSD3B1 (P14060): 3beta-HSD1; isozyme 3beta-HSD1, bifunctional enzyme; HSD3B2 (P26439): 3beta-HSD2; isozyme 3beta-HSD2, bifunctional enzyme); Homo sapiens [Thomas 2005]
- HSD3B1 (P14060), HSD3B2 (P26439) (HSD3B1 (P14060): isoform 3betaHSD1; HSD3B2 (P26439): isoform 3betaHSD2); Homo sapiens [Thomas 2011b]
- Hsd3b1 (P22071); Rattus norvegicus [Meffre 2007, Parthasarathy 2008]
- HSD3B2 (P26439); Homo sapiens [Rajapaksha 2011, Prasad 2012, Konosu-Fukaya 2015, Zhang 2019, Kordus 2019]
- Hsd3b6 (O35469); Mus musculus [Yamamura 2014]
- Q0G9Z6 (i.e. RGV, 9506); Rana grylio iridovirus, Rana grylio iridovirus 9506 [Sun 2006]
- Rv1106c (P9WQP7); Mycobacterium tuberculosis, Mycobacterium tuberculosis H37Rv [Thomas 2011a]

References:
[Ford 1974] Ford, H.C.; Engel, L.L. Purification and properties of the DELTA5-3-beta-hydroxysteroid dehydrogenase-isomerase system of sheep adrenal cortical microsomes (1974), J. Biol. Chem., 249, 1363-1368.
[Simard 1991] Simard, J.; Melner, M.H.; Breton, N.; Low, K.G.; Zhao, H.F.; Periman, L.M.; Labrie, F. Characterization of macaque 3beta-hydroxy-5-ene steroid dehydrogenase/DELTA5-DELTA4-isomerase: structure and expression in steroidogenic and peripheral tissues in primate (1991), Mol. Cell. Endocrinol., 75, 101-110.
[Hiwatashi 1985] Hiwatashi, A.; Hamamoto, I.; Ichikawa, Y. Purification and kinetic properties of 3beta-hydroxysteroid dehydrogenase from bovine adrenocortical microsomes (1985), J. Biochem., 98, 1519-1526.
[Shikita 1979] Shikita, M.; Talalay, P. Preparation of highly purified 3alpha- and 3beta-hydroxysteroid dehydrogenases from Pseudomonas sp (1979), Anal. Biochem., 95, 286-292.
[Thomas 1992] Thomas, J.L.; Strickler, R.C.; Myers, R.P.; Covey, D.F Affinity labeling of human placental 3beta-hydroxy-DELTA5-steroid dehydrogenase and steroid delta-isomerase: evidence for bifunctional catalysis by a different conformation of the same protein for each enzyme activity (1992), Biochemistry, 31, 5522-5527.
[Rabe 1982] Rabe, T.; Brandstetter, K.; Kellermann, J.; Runnebaum, B. Partial characterization of placental 3beta-hydroxysteroid dehydrogenase (EC 1.1.1.145), delta 4-5isomerase (EC 5.3.3.1) in human term placental mitochondria (1982), J. Steroid Biochem., 17, 427-433.
[Armstrong 1982] Armstrong, D.G. Properties of 5-ene-3beta-hydroxysteroid dehydrogenase in granulosa tissue from the domestic fowl (Gallus domesticus) (1982), J. Steroid Biochem., 17, 225-230.
[Vincent 1978] Vincent, M.; Gallay, J.; de Paillerets, C.; Alfsen, A.; Biellmann, J.F. Role of thiol group(s) in the enzymatic activity of the membrane-bound delta5-3beta-hydroxysteroid dehydrogenase from bovine adrenal cortex microsomes (1978), Biochim. Biophys. Acta, 525, 1-8.
[Cheatum 1966] Cheatum, S.G.; Warren, J.C. Purification and properties of 3-beta-hydroxysteroid dehydrogenase and delta-5-3-ketosteroid isomerase from bovine corpora lutea (1966), Biochim. Biophys. Acta, 122, 1-13.
[Koritz 1964] Koritz, S.B. The conversion of pregnenolone to progesterone by small particles from rat adrenal (1964), Biochemistry, 3, 1098-1102.
[Ishii-Ohba 1987] Ishii-Ohba, H.; Inano, H.; Bunichi, T. Testicular and adrenal 3beta-hydroxy-5-ene-steroid dehydrogenase and 5-ene-4-ene isomerase (1987), J. Steroid Biochem., 27, 775-779.
[Ishii-Ohba 1986] Ishii-Ohba, H.; Inano, H.; Tamaoki, B. Purification and properties of testicular 3beta-hydroxy-5-ene-steroid dehydrogenase and 5-ene-4-ene isomerase (1986), J. Steroid Biochem., 25, 555-560.
[Spona 1983] Spona, J. Differences in inhibition by various steroids of rat testis and Pseudomonas testosteroni DELTA5-3beta-hydroxysteroid dehydrogenase (1983), Endocrinol. Exp., 17, 107-118.
[Kerenyi 1975] Kerenyi, G.; Szentirmai, A.; Natonek, M. Properties of delta5-3beta-hydroxysteroid oxidoreductase isolated from Streptomyces griseocarneus (1975), Acta Microbiol. Acad. Sci. Hung., 22, 487-496.
[Pozzi 2000] Pozzi, A.G.; Canosa, L.F.; Calvo, J.C.; Ceballos, N.R. Kinetic properties of microsomal 3beta hydroxysteroid dehydrogenase-isomerase from the testis of Bufo arenarum H (2000), J. Steroid Biochem. Mol. Biol., 73, 257-264.
[Clarke 1993] Clarke, T.R.; Bain, P.A.; Sha, L.; Payne, A.H. Enzyme characteristics of two distinct forms of mouse 3beta-hydroxysteroid dehydrogenase/DELTA5-DELTA4-isomerase complementary deoxyribonucleic acids expressed in COS-1 cells (1993), Endocrinology, 132, 1971-1976.
[Abbaszade 1997] Abbaszade, I.G.; Arensburg, J.; Park, C.H.; Kasa-Vubu, J.Z.; Orly, J.; Payne, A.H. Isolation of a new mouse 3beta-hydroxysteroid dehydrogenase isoform, 3beta-HSD VI, expressed during early pregnancy (1997), Endocrinology, 138, 1392-1399.
[Huang 2000] Huang, Y.W.; Lu, M.L.; Qi, H.; Lin, S.X. Membrane-bound human 3beta-hydroxysteroid dehydrogenase: overexpression with his-tag using a baculvirus system and single-step purification (2000), Protein Expr. Purif., 18, 169-174.
[Thomas 2001] Thomas, J.L.; Mason, J.I.; Blanco, G.; Veisaga, M.L. The engineered, cytosolic form of human type I 3beta-hydroxysteroid dehydrogenase/isomerase: purification, characterization and crystallization (2001), J. Mol. Endocrinol., 27, 77-83.
[Thomas 1999] Thomas, J.L.; Evans, B.W.; Blanco, G.; Mason, J.I.; Strickler, R.C. Creation of a fully active, cytosolic form of human type I 3beta-hydroxysteroid dehydrogenase/isomerase by the deletion of a membrane-spanning domain (1999), J. Mol. Endocrinol., 23, 231-239.
[Riley 1992] Riley, S.C.; Dupont, E.; Walton, J.C.; Luu-The, V.; Labrie, F.; Pelletier, G.; Challis, J.R. Immunohistochemical localization of 3beta-hydroxy-5-ene-steroid dehydrogenase/DELTA5-DELTA4 isomerase in human placenta and fetal membranes throughout gestation (1992), J. Clin. Endocrinol., 75, 956-961.
[Suzuki 2000] Suzuki, T.; Sasana, H.; Andersson, S.; Mason, J.I. 3beta-Hydroxysteroid dehydrogenase/DELTA5---4-isomerase activity associated with the human 17beta-hydroxysteroid dehydrogenase type 2 isoform (2000), J. Clin. Endocrinol., 85, 3669-3672.
[Wong 1999] Wong, C.K.; Keung, W.M. Bovine adrenal 3beta-hydroxysteroid dehydrogenase (E.C. 1.1.1.145)/5-ene-4-ene isomerase (E.C. 5.3.3.1): characterization and its inhibition by isoflavones (1999), J. Steroid Biochem. Mol. Biol., 71, 191-202.
[Cherradi 1994] Cherradi, N.; Defaye, G.; Chambaz, E.M. Characterization of the 3beta-hydroxysteroid dehydrogenase activity associated with bovine adrenocortical mitochondria (1994), Endocrinology, 134, 1358-1364.
[Furster 1996] Furster, C.; Zhang, J.; Toll, A. Purification of a 3beta-hydroxy-D5-C27-steroid dehydrogenase from pig liver microsomes active in major and alternative pathways of bile acid biosynthesis (1996), J. Biol. Chem., 271, 20903-20907.
[Hebert 1992] Hebert, P.; Cooke, G.M. Kinetic evidence for separate 3beta-hydroxysteroid dehydrogenase-isomerases in androgen and 16-androstene biosynthetic pathways in the pig testis (1992), J. Steroid Biochem. Mol. Biol., 42, 901-910.
[Nakajin 1994] Nakajin, S.; Ishii, A.; Shinoda, M. Purification and characterization of 5alpha-dihydrotestosterone 3beta-hydroxysteroid dehydrogenase from mature pig testicular cytosol (1994), Biol. Pharm. Bull., 17, 1155-1160.
[Labrie 1992] Labrie, F.; Simard, J.; Luu-The, V.; Pelletier, G.; Belanger, A.; Lachance, Y.; Zhao, H.F.; Labrie, C.; Breton, N.; de Launoit, Y.; et al. Structure and tissue-specific expression of 3beta-hydroxysteroid dehydrogenase/5-ene-4-ene isomerase genes in human and rat classical and peripheral steroidogenic tissues (1992), J. Steroid Biochem. Mol. Biol., 41, 421-435.
[Lorence 1991] Lorence, M.C.; Naville, D.; Graham-Lorence, S.E.; Mack, S.O.; Murry, B.A.; Trant, J.M.; Mason, J.I. 3beta-Hydroxysteroid dehydrogenase/DELTA 5-4-isomerase expression in rat and characterization of the testis isoform (1991), Mol. Cell. Endocrinol., 80, 21-31.
[Sakai 1994] Sakai, N.; Tanaka, M.; Takahashi, M.; Fukada, S.; Mason, J.I.; Nagahama, Y. Ovarian 3beta-hydroxysteroid dehydrogenase/DELTA5-4-isomerase of rainbow trout: its cDNA cloning and properties of the enzyme expressed in a mammalian cell (1994), FEBS Lett., 350, 309-313.
[Perry 1991] Perry, J.E.; Ishii-Ohba, H.; Stalvey, J.R. Subcellular distribution of 3beta-hydroxysteroid dehydrogenase-isomerase in bovine and murine adrenocortical tissue: species differences in the localization of activity and immunoreactivity (1991), Steroids, 56, 329-336.
[Rogerson 1995] Rogerson, F.M.; LeHoux, J.G.; Mason, J.I. Expression and characterization of isoforms of 3beta-hydroxysteroid dehydrogenase/delta 5->4-isomerase in the hamster (1995), J. Steroid Biochem. Mol. Biol., 55, 481-487.
[Nash 1994] Nash, W.E.; Mercer, R.W.; Blanco, G.; Strickler, R.C.; Mason, J.I.; Thomas, J.L. Over-expression of human type I (placental) 3beta-hydroxy-5-ene-steroid dehydrogenase/isomerase in insect cells infected with recombinant baculovirus (1994), J. Steroid Biochem. Mol. Biol., 50, 235-240.
[Finsterbusch 1999] Finsterbusch, A.; Lindemann, P.; Grimm, R.; Eckerskorn, C.; Luckner, M. DELTA5-3beta-Hydroxysteroid dehydrogenase from Digitalis lanata Ehrh. - a multifunctional enzyme in steroid metabolism? (1999), Planta, 209, 478-486.
[Thomas 2002a] Thomas, J.L.; Mason, J.I.; Brandt, S.; Norris, W. Differences in substrate and inhibitor kinetics of human type 1 and type 2 3beta-hydroxysteroid dehydrogenase are explained by the type 1 mutant, H156Y (2002), Endocr. Res., 28, 471-475.
[Thomas 2002b] Thomas, J.L.; Mason, J.I.; Brandt, S.; Spencer, B.R., Jr.; Norris, W. Structure/function relationships responsible for the kinetic differences between human type 1 and type 2 3beta-hydroxysteroid dehydrogenase and for the catalysis of the type 1 activity (2002), J. Biol. Chem., 277, 42795-42801.
[Thomas 2004a] Thomas, J.L.; Duax, W.L.; Addlagatta, A.; Scaccia, L.A.; Frizzell, K.A.; Carloni, S.B. Serine 124 completes the Tyr, Lys and Ser triad responsible for the catalysis of human type 1 3beta-hydroxysteroid dehydrogenase (2004), J. Mol. Endocrinol., 33, 253-261.
[Coirini 2003a] Coirini, H.; Gouezou, M.; Delespierre, B.; Liere, P.; Pianos, A.; Eychenne, B.; Schumacher, M.; Guennoun, R. Characterization and regulation of the 3beta-hydroxysteroid dehydrogenase isomerase enzyme in the rat sciatic nerve (2003), J. Neurochem., 84, 119-126.
[Coirini 2003b] Coirini, H.; Gouezou, M.; Delespierre, B.; Schumacher, M.; Guennoun, R. 3 beta-hydroxysteroid dehydrogenase isomerase (3beta-HSD) activity in the rat sciatic nerve: kinetic analysis and regulation by steroids (2003), J. Steroid Biochem. Mol. Biol., 85, 89-94.
[McVey 2003] McVey, M.J.; Cooke, G.M. Inhibition of rat testis microsomal 3b-hydroxysteroid dehydrogenase activity by tributyltin (2003), J. Steroid Biochem. Mol. Biol., 86, 99-105.
[Ohno 2004] Ohno, S.; Matsumoto, N.; Watanabe, M.; Nakajin, S. Flavonoid inhibition of overexpressed human 3beta-hydroxysteroid dehydrogenase type II (2004), J. Steroid Biochem. Mol. Biol., 88, 175-182.
[Thomas 2004b] Thomas, J.L.; Duax, W.L.; Addlagatta, A.; Kacsoh, B.; Brandt, S.E.; Norris, W.B. Structure/function aspects of human 3beta-hydroxysteroid dehydrogenase (2004), Mol. Cell. Endocrinol., 215, 73-82.
[Qujeq 2002] Qujeq, D. Development of a quantitative assay method for 3 beta-hydroxy-DELTA 5-steroid dehydrogenase in the rat testis (2002), Steroids, 67, 1071-1077.
[Thomas 2005] Thomas, J.L.; Boswell, E.L.; Scaccia, L.A.; Pletnev, V.; Umland, T.C. Identification of key amino acids responsible for the substantially higher affinities of human type 1 3beta-hydroxysteroid dehydrogenase/isomerase (3b-HSD1) for substrates, coenzymes, and inhibitors relative to human 3b-HSD2 (2005), J. Biol. Chem., 280, 21321-21328.
[Sun 2006] Sun, W.; Huang, Y.; Zhao, Z.; Gui, J.; Zhang, Q. Characterization of the Rana grylio virus 3beta-hydroxysteroid dehydrogenase and its novel role in suppressing virus-induced cytopathic effect (2006), Biochem. Biophys. Res. Commun., 351, 44-50.
[Nakamura 2005] Nakamura, Y.; Suzuki, T.; Inoue, T.; Tazawa, C.; Moriya, T.; Saito, H.; Ishibashi, T.; Takahashi, S.; Yamada, S.; Sasano, H. 3beta-hydroxysteroid dehydrogenase in human aorta (2005), Endocr. J., 52, 111-115.
[Martin 2005] Martin, L.J.; Tremblay, J.J. The human 3beta-hydroxysteroid dehydrogenase/DELTA5-DELTA4 isomerase type 2 promoter is a novel target for the immediate early orphan nuclear receptor Nur77 in steroidogenic cells (2005), Endocrinology, 146, 861-869.
[Nicolau-Solano 2006] Nicolau-Solano, S.I.; McGivan, J.D.; Whittington, F.M.; Nieuwhof, G.J.; Wood, J.D.; Doran, O. Relationship between the expression of hepatic but not testicular 3beta-hydroxysteroid dehydrogenase with androstenone deposition in pig adipose tissue (2006), J. Anim. Sci., 84, 2809-2817.
[Kowalewski 2006] Kowalewski, M.P.; Mason, J.I.; Howie, A.F.; Morley, S.D.; Schuler, G.; Hoffmann, B. Characterization of the canine 3beta-hydroxysteroid dehydrogenase and its expression in the corpus luteum during diestrus (2006), J. Steroid Biochem. Mol. Biol., 101, 254-262.
[Pletnev 2006] Pletnev, V.Z.; Thomas, J.L.; Rhaney, F.L.; Holt, L.S.; Scaccia, L.A.; Umland, T.C.; Duax, W.L. Rational proteomics V: structure-based mutagenesis has revealed key residues responsible for substrate recognition and catalysis by the dehydrogenase and isomerase activities in human 3beta-hydroxysteroid dehydrogenase/isomerase type 1 (2006), J. Steroid Biochem. Mol. Biol., 101, 50-60.
[Lacey 2005] Lacey, M.; Bohday, J.; Fonseka, S.M.; Ullah, A.I.; Whitehead, S.A. Dose-response effects of phytoestrogens on the activity and expression of 3beta-hydroxysteroid dehydrogenase and aromatase in human granulosa-luteal cells (2005), J. Steroid Biochem. Mol. Biol., 96, 279-286.
[Durocher 2005] Durocher, F.; Sanchez, R.; Ricketts, M.L.; Labrie, Y.; Laudet, V.; Simard, J. Characterization of the guinea pig 3beta-hydroxysteroid dehydrogenase/DELTA5-DELTA4-isomerase expressed in the adrenal gland and gonads (2005), J. Steroid Biochem. Mol. Biol., 97, 289-298.
[Meffre 2007] Meffre, D.; Delespierre, B.; Gouezou, M.; Schumacher, M.; Stein, D.G.; Guennoun, R. 3beta-Hydroxysteroid dehydrogenase/5-ene-4-ene isomerase mRNA expression in rat brain: effect of pseudopregnancy and traumatic brain injury (2007), J. Steroid Biochem. Mol. Biol., 104, 293-300.
[Nicolau-Solano 2007] Nicolau-Solano, S.I.; Whittington, F.M.; Wood, J.D.; Doran, O. Relationship between carcass weight, adipose tissue androstenone level and expression of the hepatic 3beta -hydroxysteroid dehydrogenase in entire commercial pigs (2007), Animal, 1, 1053-1059.
[Matsunaga 2008] Matsunaga, T.; Endo, S.; Maeda, S.; Ishikura, S.; Tajima, K.; Tanaka, N.; Nakamura, K.T.; Imamura, Y.; Hara, A. Characterization of human DHRS4: An inducible short-chain dehydrogenase/reductase enzyme with 3beta-hydroxysteroid dehydrogenase activity (2008), Arch. Biochem. Biophys., 477, 339-347.
[Yang 2007] Yang, X.; Dubnau, E.; Smith, I.; Sampson, N.S. Rv1106c from Mycobacterium tuberculosis is a 3beta-hydroxysteroid dehydrogenase (2007), Biochemistry, 46, 9058-9067.
[Yarim 2006] Yarim, M.; Karahan, S.; Kabakci, N.; Atmaca, T. Immunolocalization of 3beta-hydroxysteroid dehydrogenase in normal and hyperplastic ram prostates (2006), Domest. Anim. Endocrinol., 30, 17-27.
[Knapczyk 2007] Knapczyk, K.; Duda, M.; Czaplicki, D.; Slomczynska, M. The presence of 3beta-hydroxysteroid dehydrogenase in the ovarian follicles and corpora lutea of pregnant swine (2007), Exp. Clin. Endocrinol. Diabetes, 115, 411-416.
[Welzel 2008] Welzel, M.; Wuestemann, N.; Simic-Schleicher, G.; Doerr, H.G.; Schulze, E.; Shaikh, G.; Clayton, P.; Groetzinger, J.; Holterhus, P.M.; Riepe, F.G. Carboxyl-terminal mutations in 3beta-hydroxysteroid dehydrogenase type II cause severe salt-wasting congenital adrenal hyperplasia (2008), J. Clin. Endocrinol. Metab., 93, 1418-1425.
[Kim 2007] Kim, H.H.; Kwak, D.H.; Yon, J.M.; Baek, I.J.; Lee, S.R.; Lee, J.E.; Nahm, S.S.; Jeong, J.H.; Lee, B.J.; Yun, Y.W.; Nam, S.Y. Differential expression of 3beta-hydroxysteroid dehydrogenase mRNA in rat testes exposed to endocrine disruptors (2007), J. Reprod. Dev., 53, 465-471.
[Malouitre 2006] Malouitre, S.D.; Barker, S.; Puddefoot, J.R.; Jalili, J.; Glover, H.R.; Vinson, G.P. Regulation of hepatic steroid receptors and enzymes by the 3beta-hydroxysteroid dehydrogenase inhibitor trilostane (2006), J. Steroid Biochem. Mol. Biol., 101, 97-105.
[Thomas 2007] Thomas, J.L.; Huether, R.; Mack, V.L.; Scaccia, L.A.; Stoner, R.C.; Duax, W.L. Structure/function of human type 1 3beta-hydroxysteroid dehydrogenase: An intrasubunit disulfide bond in the Rossmann-fold domain and a Cys residue in the active site are critical for substrate and coenzyme utilization (2007), J. Steroid Biochem. Mol. Biol., 107, 80-87.
[Wang 2007] Wang, L.; Salavaggione, E.; Pelleymounter, L.; Eckloff, B.; Wieben, E.; Weinshilboum, R. Human 3beta-hydroxysteroid dehydrogenase types 1 and 2: Gene sequence variation and functional genomics (2007), J. Steroid Biochem. Mol. Biol., 107, 88-99.
[Herl 2007] Herl, V.; Frankenstein, J.; Meitinger, N.; Mueller-Uri, F.; Kreis, W. Delta5-3beta-hydroxysteroid dehydrogenase (3betaHSD) from Digitalis lanata. Heterologous expression and characterisation of the recombinant enzyme (2007), Planta Med., 73, 704-710.
[Szoltys 2007] Szoltys, M.; Slomczynska, M.; Galas, J.; Duda, M.; Sakiewicz, A. Expression of androgen receptor and 3beta-hydroxysteroid dehydrogenase in corpora lutea during pregnancy in the rat (2007), Reprod. Fertil. Dev., 19, 356-365.
[Thomas 2008] Thomas, J.L.; Mack, V.L.; Glow, J.A.; Moshkelani, D.; Terrell, J.R.; Bucholtz, K.M. Structure/function of the inhibition of human 3beta-hydroxysteroid dehydrogenase type 1 and type 2 by trilostane (2008), J. Steroid Biochem. Mol. Biol., 111, 66-73.
[Lysiak 2009] Lysiak, J.J.; Kirby, J.L.; Tremblay, J.J.; Woodson, R.I.; Reardon, M.A.; Palmer, L.A.; Turner, T.T. Hypoxia-inducible factor-1alpha is constitutively expressed in murine Leydig cells and regulates 3beta-hydroxysteroid dehydrogenase type 1 promoter activity (2009), J. Androl., 30, 146-156.
[Parthasarathy 2008] Parthasarathy, C.; Balasubramanian, K. Effects of corticosterone deficiency and its replacement on Leydig cell steroidogenesis (2008), J. Cell. Biochem., 104, 1671-1683.
[Hu 2009] Hu, G.X.; Zhou, H.Y.; Li, X.W.; Chen, B.B.; Xiao, Y.C.; Lian, Q.Q.; Liang, G.; Kim, H.H.; Zheng, Z.Q.; Hardy, D.O.; Ge, R.S. The (+)- and (-)-gossypols potently inhibit both 3beta-hydroxysteroid dehydrogenase and 17beta-hydroxysteroid dehydrogenase 3 in human and rat testes (2009), J. Steroid Biochem. Mol. Biol., 115, 14-19.
[Thomas 2009] Thomas, J.L.; Bucholtz, K.M.; Sun, J.; Mack, V.L.; Kacsoh, B. Structural basis for the selective inhibition of human 3beta-hydroxysteroid dehydrogenase 1 in human breast tumor MCF-7 cells (2009), Mol. Cell. Endocrinol., 301, 174-182.
[Fernandez Presas 2008] Fernandez Presas, A.M.; Valdez, R.A.; Willms, K.; Romano, M.C. The key steroidogenic enzyme 3beta-hydroxysteroid dehydrogenase in Taenia solium and Taenia crassiceps (WFU) (2008), Parasitol. Res., 103, 847-852.
[Nittono 2010] Nittono, H.; Takei, H.; Unno, A.; Shimizu, T.; Kobayashi, M.; Koike, M.; Murai, T.; Kurosawa, T.; Thoma, M. 3?-hydroxy-??-C??-steroid dehydrogenase/isomerase deficiency in a patient who underwent oral bile acid therapy for 10 years and delivered two healthy infants. (2010), Pediatr. Internat., 52, e192-e195.
[Ernst 2010] Ernst, M.; de Padua, R.M.; Herl, V.; Mueller-Uri, F.; Kreis, W. Expression of 3beta-HSD and P5betaR, genes respectively coding for Delta5-3beta-hydroxysteroid dehydrogenase and progesterone 5beta-reductase, in leaves and cell cultures of Digitalis lanata EHRH (2010), Planta Med., 76, 923-927.
[Owen 1985] Owen, R.W.; Mason, A.N.; Bilton, R.F. The degradation of beta-sitosterol by Pseudomonas sp. NCIB 10590 under aerobic conditions (1985), J. Steroid Biochem., 23, 327-332.
[Rajapaksha 2011] Rajapaksha, M.; Thomas, J.L.; Streeter, M.; Prasad, M.; Whittal, R.M.; Bell, J.D.; Bose, H.S. Lipid-mediated unfolding of 3beta-hydroxysteroid dehydrogenase 2 is essential for steroidogenic activity (2011), Biochemistry, 50, 11015-11024.
[Thomas 2011a] Thomas, S.T.; Yang, X.; Sampson, N.S. Inhibition of the M. tuberculosis 3beta-hydroxysteroid dehydrogenase by azasteroids (2011), Bioorg. Med. Chem. Lett., 21, 2216-2219.
[Pawlak 2011] Pawlak, K.J.; Prasad, M.; Thomas, J.L.; Whittal, R.M.; Bose, H.S. Inner mitochondrial translocase Tim50 interacts with 3beta-hydroxysteroid dehydrogenase type 2 to regulate adrenal and gonadal steroidogenesis (2011), J. Biol. Chem., 286, 39130-39140.
[Prasad 2012] Prasad, M.; Thomas, J.L.; Whittal, R.M.; Bose, H.S. Mitochondrial 3beta-hydroxysteroid dehydrogenase enzyme activity requires reversible pH-dependent conformational change at the intermembrane space (2012), J. Biol. Chem., 287, 9534-9546.
[Zhao 2011] Zhao, Y.; Xiao, J. Homology modeling and molecular dynamics simulation studies of human type 1 3beta-hydroxysteroid dehydrogenase: Toward the understanding of cofactor specificity (2011), J. Comput. Chem., 32, 33-42.
[Wojciechowicz 2013] Wojciechowicz, B.; Kotwica, G.; Kolakowska, J.; Franczak, A. The activity and localization of 3beta-hydroxysteroid dehydrogenase/DELTA(5)-DELTA(4) isomerase and release of androstenedione and progesterone by uterine tissues during early pregnancy and the estrous cycle in pigs (2013), J. Reprod. Dev., 59, 49-58.
[Thomas 2010] Thomas, J.L.; Mack, V.L.; Sun, J.; Terrell, J.R.; Bucholtz, K.M. The functions of key residues in the inhibitor, substrate and cofactor sites of human 3beta-hydroxysteroid dehydrogenase type 1 are validated by mutagenesis (2010), J. Steroid Biochem. Mol. Biol., 120, 192-199.
[Nakamura 2011] Nakamura, Y.; Xing, Y.; Hui, X.G.; Kurotaki, Y.; Ono, K.; Cohen, T.; Sasano, H.; Rainey, W.E. Human adrenal cells that express both 3?-hydroxysteroid dehydrogenase type 2 (HSD3B2) and cytochrome b5 (CYB5A) contribute to adrenal androstenedione production (2011), J. Steroid Biochem. Mol. Biol., 123, 122-126.
[Thomas 2011b] Thomas, J.; Bucholtz, K.; Kacsoh, B. Selective inhibition of human 3beta-hydroxysteroid dehydrogenase type 1 as a potential treatment for breast cancer (2011), J. Steroid Biochem. Mol. Biol., 125, 57-65.
[Rasmussen 2012] Rasmussen, M.; Brunius, C.; Ekstrand, B.; Zamaratskaia, G. Expression of hepatic 3beta-hydroxysteroid dehydrogenase and sulfotransferase 2A1 in entire and castrated male pigs (2012), Mol. Biol. Rep., 39, 7927-32.
[Ryzhavskii 2013] Ryzhavskii, B.Y.; Zadvornaya, O.V. 3beta-hydroxysteroid dehydrogenase in the brain ependymocytes (2013), Bull. Exp. Biol. Med., 155, 113-114.
[Yang 2016] Yang, G.; Dou, J.; Zhang, X.; Gu, W.; Lv, Z.; DU, J.; Ba, J.; Mu, Y.; Lu, J. Increased 3beta-hydroxysteroid dehydrogenase 2 and 17beta-hydroxylase activities in a virilized adolescent female with adrenal adenoma: A case report (2016), Exp. Ther. Med., 11, 530-534.
[Mishra 2017] Mishra, S.; Chaube, R. Distribution and localization of 3beta-hydroxysteroid dehydrogenase (3beta-HSD) in the brain and its regions of the catfish Heteropneustes fossilis (2017), Gen. Comp. Endocrinol., 241, 80-88.
[Smolinska 2016] Smolinska, N.; Dobrzyn, K.; Kiezun, M.; Szeszko, K.; Maleszka, A.; Kaminski, T. Effect of adiponectin on the steroidogenic acute regulatory protein, P450 side chain cleavage enzyme and 3beta-hydroxysteroid dehydrogenase gene expression, progesterone and androstenedione production by the porcine uterus during early pregnancy (2016), J. Physiol. Pharmacol., 67, 443-456.
[Thomas 2015] Thomas, J.L.; Bose, H.S. Regulation of human 3-beta-hydroxysteroid dehydrogenase type-2 (3betaHSD2) by molecular chaperones and the mitochondrial environment affects steroidogenesis (2015), J. Steroid Biochem. Mol. Biol., 151, 74-84.
[Ota 2014] Ota, T.; Doi, M.; Yamazaki, F.; Yarimizu, D.; Okada, K.; Murai, I.; Hayashi, H.; Kunisue, S.; Nakagawa, Y.; Okamura, H. Angiotensin II triggers expression of the adrenal gland zona glomerulosa-specific 3beta-hydroxysteroid dehydrogenase isoenzyme through de novo protein synthesis of the orphan nuclear receptors NGFIB and NURR1 (2014), Mol. Cell. Biol., 34, 3880-3894.
[Yamamura 2014] Yamamura, K.; Doi, M.; Hayashi, H.; Ota, T.; Murai, I.; Hotta, Y.; Komatsu, R.; Okamura, H. Immunolocalization of murine type VI 3beta-hydroxysteroid dehydrogenase in the adrenal gland, testis, skin, and placenta (2014), Mol. Cell. Endocrinol., 382, 131-138.
[Konosu-Fukaya 2015] Konosu-Fukaya, S.; Nakamura, Y.; Satoh, F.; Felizola, S.J.; Maekawa, T.; Ono, Y.; Morimoto, R.; Ise, K.; Takeda, K.; Katsu, K.; Fujishima, F.; Kasajima, A.; Watanabe, M.; Arai, Y.; Gomez-Sanchez, E.P.; Gomez-Sanchez, C.E.; Doi, M.; Okamura, H.; Sasano, H. 3beta-Hydroxysteroid dehydrogenase isoforms in human aldosterone-producing adenoma (2015), Mol. Cell. Endocrinol., 408, 205-212.
[Chen 2015] Chen, G.; Bai, Y.; Ren, L.; Zhu, D.; Li, Y.; Fang, M.; Al-Kateb, H.; Doran, O. Metabolism of androstenone, 17beta-estradiol and dihydrotestosterone in primary cultured pig hepatocytes and the role of 3beta-hydroxysteroid dehydrogenase in this process (2015), PLoS ONE, 10, e113194.
[Louw-du Toit 2016] Louw-du Toit, R.; Perkins, M.S.; Snoep, J.L.; Storbeck, K.H.; Africander, D. Fourth-generation progestins inhibit 3beta-hydroxysteroid dehydrogenase type 2 and modulate the biosynthesis of endogenous steroids (2016), PLoS ONE, 11, e0164170.
[Ando 2016] Ando, T.; Nishiyama, T.; Takizawa, I.; Ishizaki, F.; Miyashiro, Y.; Takeda, K.; Hara, N.; Tomita, Y. Dihydrotestosterone synthesis pathways from inactive androgen 5alpha-androstane-3beta,17beta-diol in prostate cancer cells: Inhibition of intratumoural 3beta-hydroxysteroid dehydrogenase activities by abiraterone (2016), Sci. Rep., 6, 32198.
[Zhang 2019] Zhang, S.; Mo, J.; Wang, Y.; Ni, C.; Li, X.; Zhu, Q.; Ge, R.S. Endocrine disruptors of inhibiting testicular 3beta-hydroxysteroid dehydrogenase (2019), Chem. Biol. Interact., 303, 90-97 .
[Xu 2018] Xu, D.; Wu, M.; Li, X.; Xia, M.; Liu, D.; Dai, Y.; Yu, Q.; Wu, B.; Wang, D. Cloning, prokaryotic expression and function of the Bufo bufo gargarizans 3beta-hydroxysteroid dehydrogenase (3betaHSD) gene (2018), Int. J. Biol. Macromol., 120, 673-682 .
[Kordus 2019] Kordus, R.J.; Hossain, A.; Corso, M.C.; Chakraborty, H.; Whitman-Elia, G.F.; LaVoie, H.A. Cumulus cell pappalysin-1, luteinizing hormone/choriogonadotropin receptor, amphiregulin and hydroxy-delta-5-steroid dehydrogenase, 3 beta- and steroid delta-isomerase 1 mRNA levels associate with oocyte developmental competence and embryo outcomes (2019), J. Assist. Reprod. Genet., 36, 1457-1469 .
[Pham 2017] Pham, J.H.; Will, C.M.; Mack, V.L.; Halbert, M.; Conner, E.A.; Bucholtz, K.M.; Thomas, J.L. Structure-function relationships for the selective inhibition of human 3beta-hydroxysteroid dehydrogenase type 1 by a novel androgen analog (2017), J. Steroid Biochem. Mol. Biol., 174, 257-264 .
[Lee 2019] Lee, H.J.; Nakayasu, M.; Akiyama, R.; Kobayashi, M.; Miyachi, H.; Sugimoto, Y.; Umemoto, N.; Saito, K.; Muranaka, T.; Mizutani, M. Identification of a 3beta-hydroxysteroid dehydrogenase/ 3-ketosteroid reductase involved in alpha-tomatine biosynthesis in tomato (2019), Plant Cell Physiol., 60, 1304-1315 .
[Zhu 2019] Zhu, Q.; Pan, P.; Chen, X.; Wang, Y.; Zhang, S.; Mo, J.; Li, X.; Ge, R.S. Human placental 3beta-hydroxysteroid dehydrogenase/steroid ?5,4-isomerase 1 Identity, regulation and environmental inhibitors (2019), Toxicology, 425, 152253 .